# Aripiprazole (JP19/USP/INN)
KEGG drug D01164
Also called: Abilify (TN)

## Properties
- Formula: C23H27Cl2N3O2
- Exact mass: 447.1480
- Mol weight: 448.38

## Efficacy
- Antipsychotic, Dopamine receptor partial agonist, Serotonin receptor agonist/antagonist

## Diseases
- Schizophrenia
- Bipolar I disorder
- Major depressive disorder

## Targets
- DRD2
- DRD3
- HTR1A
- HTR2A

## Pathways of the targets
- Neuroactive ligand-receptor interaction (hsa04080)
- Serotonergic synapse (hsa04726)
- Dopaminergic synapse (hsa04728)

## Metabolism
- Enzyme: CYP3A4, CYP2D6

## Class
- Neuropsychiatric agent
- DG03200  Antipsychotic agent
- DG03064  Atypical antipsychotic
- Metabolizing enzyme substrate
- DG01644  CYP2D6 substrate
- DG01633  CYP3A/CYP3A4 substrate
- DG02913  CYP3A4 substrate

## Products
- ARIPIPRAZOLE (A-S Medication Solutions), ARIPIPRAZOLE (A-S Medication Solutions), ARIPIPRAZOLE (A-S Medication Solutions), ARIPIPRAZOLE (A-S Medication Solutions), ARIPIPRAZOLE (A-S Medication Solutions), ARIPIPRAZOLE (A-S Medication Solutions), ARIPIPRAZOLE (A-S Medication Solutions), ARIPIPRAZOLE (A-S Medication Solutions), ARIPIPRAZOLE (A-S Medication Solutions), ARIPIPRAZOLE (A-S Medication Solutions), ARIPIPRAZOLE (ATLANTIC BIOLOGICALS CORP.), ARIPIPRAZOLE (Accord Healthcare), ARIPIPRAZOLE (Advagen Pharma), ARIPIPRAZOLE (Ajanta Pharma USA), ARIPIPRAZOLE (Alembic Pharmaceuticals Limited), ARIPIPRAZOLE (Alembic Pharmaceuticals Limited), ARIPIPRAZOLE (Alembic Pharmaceuticals), ARIPIPRAZOLE (Alembic Pharmaceuticals), ARIPIPRAZOLE (American Health Packaging), ARIPIPRAZOLE (Amneal Pharmaceuticals LLC), ARIPIPRAZOLE (Amneal Pharmaceuticals LLC), ARIPIPRAZOLE (Apotex Corp.), ARIPIPRAZOLE (Ascend Laboratories), ARIPIPRAZOLE (Aurobindo Pharma Limited), ARIPIPRAZOLE (Aurobindo Pharma Limited), ARIPIPRAZOLE (Aurobindo Pharma Limited), ARIPIPRAZOLE (AvPAK), ARIPIPRAZOLE (Bionpharma), ARIPIPRAZOLE (Bryant Ranch Prepack), ARIPIPRAZOLE (Bryant Ranch Prepack), ARIPIPRAZOLE (Bryant Ranch Prepack), ARIPIPRAZOLE (Bryant Ranch Prepack), ARIPIPRAZOLE (Bryant Ranch Prepack), ARIPIPRAZOLE (Bryant Ranch Prepack), ARIPIPRAZOLE (Bryant Ranch Prepack), ARIPIPRAZOLE (Bryant Ranch Prepack), ARIPIPRAZOLE (Bryant Ranch Prepack), ARIPIPRAZOLE (Bryant Ranch Prepack), ARIPIPRAZOLE (Bryant Ranch Prepack), ARIPIPRAZOLE (Bryant Ranch Prepack), ARIPIPRAZOLE (Bryant Ranch Prepack), ARIPIPRAZOLE (Bryant Ranch Prepack), ARIPIPRAZOLE (Bryant Ranch Prepack), ARIPIPRAZOLE (Bryant Ranch Prepack), ARIPIPRAZOLE (Camber Pharmaceuticals), ARIPIPRAZOLE (Camber Pharmaceuticals), ARIPIPRAZOLE (Camber Pharmaceuticals), ARIPIPRAZOLE (Chartwell RX), ARIPIPRAZOLE (Coupler LLC), ARIPIPRAZOLE (Coupler LLC), ARIPIPRAZOLE (Coupler LLC), ARIPIPRAZOLE (Coupler LLC), ARIPIPRAZOLE (Coupler LLC), ARIPIPRAZOLE (Coupler LLC), ARIPIPRAZOLE (Coupler LLC), ARIPIPRAZOLE (Coupler LLC), ARIPIPRAZOLE (Direct_Rx), ARIPIPRAZOLE (Direct_Rx), ARIPIPRAZOLE (Direct_Rx), ARIPIPRAZOLE (Direct_Rx), ARIPIPRAZOLE (Dr. Reddy's Laboratories), ARIPIPRAZOLE (Dr.Reddy's Laboratories), ARIPIPRAZOLE (Dr.Reddy's Laboratories), ARIPIPRAZOLE (Exelan Pharmaceuticals), ARIPIPRAZOLE (Lannett Company), ARIPIPRAZOLE (Macleods Pharmaceuticals Limited), ARIPIPRAZOLE (Major Pharmaceuticals), ARIPIPRAZOLE (Major Pharmaceuticals), ARIPIPRAZOLE (NCS HealthCare of KY), ARIPIPRAZOLE (NCS HealthCare of KY), ARIPIPRAZOLE (NorthStar RxLLC), ARIPIPRAZOLE (NorthStar RxLLC), ARIPIPRAZOLE (NuCare Pharmaceuticals), ARIPIPRAZOLE (NuCare Pharmaceuticals), ARIPIPRAZOLE (NuCare Pharmaceuticals), ARIPIPRAZOLE (NuCare Pharmaceuticals), ARIPIPRAZOLE (PD-Rx Pharmaceuticals), ARIPIPRAZOLE (Preferred Pharmaceuticals), ARIPIPRAZOLE (Preferred Pharmaceuticals), ARIPIPRAZOLE (Preferred Pharmaceuticals), ARIPIPRAZOLE (Preferred Pharmaceuticals), ARIPIPRAZOLE (Preferred Pharmaceuticals), ARIPIPRAZOLE (Prefferred Pharmaceuticals), ARIPIPRAZOLE (Proficient Rx LP), ARIPIPRAZOLE (Proficient Rx LP), ARIPIPRAZOLE (Proficient Rx LP), ARIPIPRAZOLE (Proficient Rx LP), ARIPIPRAZOLE (Proficient Rx LP), ARIPIPRAZOLE (Proficient Rx LP), ARIPIPRAZOLE (QUAGEN PHARMACEUTICALS LLC), ARIPIPRAZOLE (Quallent Pharmaceuticals Health LLC), ARIPIPRAZOLE (REMEDYREPACK), ARIPIPRAZOLE (REMEDYREPACK), ARIPIPRAZOLE (REMEDYREPACK), ARIPIPRAZOLE (REMEDYREPACK), ARIPIPRAZOLE (REMEDYREPACK), ARIPIPRAZOLE (REMEDYREPACK), ARIPIPRAZOLE (REMEDYREPACK), ARIPIPRAZOLE (REMEDYREPACK), ARIPIPRAZOLE (REMEDYREPACK), ARIPIPRAZOLE (REMEDYREPACK), ARIPIPRAZOLE (REMEDYREPACK), ARIPIPRAZOLE (REMEDYREPACK), ARIPIPRAZOLE (SQUARE PHARMACEUTICALS LIMITED), ARIPIPRAZOLE (ST. MARY'S MEDICAL PARK PHARMACY), ARIPIPRAZOLE (ScieGen Pharmaceuticals), ARIPIPRAZOLE (ScieGen Pharmaceuticals), ARIPIPRAZOLE (ScieGen Pharmaceuticals), ARIPIPRAZOLE (Solco Healthcare U.S.), ARIPIPRAZOLE (Solco Healthcare U.S.), ARIPIPRAZOLE (Torrent Pharmaceuticals Limited), ARIPIPRAZOLE (Unichem Pharmaceuticals (USA)), ARIPIPRAZOLE (Unit Dose Solutions), ARIPIPRAZOLE (Viona Pharmaceuticals), ARIPIPRAZOLE (VistaPharm), ARIPIPRAZOLE (XLCare Pharmaceuticals), ARIPIPRAZOLE (XLCare Pharmaceuticals)

## Classification
- Anatomical Therapeutic Chemical (ATC) classification > N NERVOUS SYSTEM > N05 PSYCHOLEPTICS > N05A ANTIPSYCHOTICS > N05AX Other antipsychotics > N05AX12 Aripiprazole
- USP drug classification > Antidepressants > Antidepressants, Other > Aripiprazole
- USP drug classification > Antipsychotics > 2nd Generation/Atypical > Aripiprazole
- USP drug classification > Bipolar Agents > Bipolar Agents, Other > Aripiprazole
- Therapeutic category of drugs in Japan > 1  Agents affecting nervous system and sensory organs > 11  Agents affecting central nervous system > 117  Psychotropics > 1179  Others
- Drug groups > Neuropsychiatric agent > DG03200  Antipsychotic agent > DG03064  Atypical antipsychotic > DG00906  Aripiprazole
- Drug groups > Metabolizing enzyme substrate > DG01644  CYP2D6 substrate > DG00906  Aripiprazole
- Drug groups > Metabolizing enzyme substrate > DG01633  CYP3A/CYP3A4 substrate > DG02913  CYP3A4 substrate > DG00906  Aripiprazole
- Target-based classification of drugs > G Protein-coupled receptors > Rhodopsin family > Dopamine > DRD2
- Target-based classification of drugs > G Protein-coupled receptors > Rhodopsin family > Dopamine > DRD3
- Target-based classification of drugs > G Protein-coupled receptors > Rhodopsin family > Serotonin > HTR1A
- Target-based classification of drugs > G Protein-coupled receptors > Rhodopsin family > Serotonin > HTR2A
- Drugs listed in the Japanese Pharmacopoeia > Chemicals
- New drug approvals in the USA [br08319.html] > New molecular entities and new therapeutic biological products
- New drug approvals in Europe [br08329.html] > European public assessment reports (EPAR) authorised medicine
- New drug approvals in Japan [br08318.html] > Drugs with new active ingredients
- New drug approvals in the USA, Europe and Japan [br08328.html] > Approval dates by FDA, EMA and PMDA
- Drug metabolizing enzymes and transporters [br08309.html] > Drug metabolizing enzymes
- Pharmacogenomic biomarkers [br08341.html] > Polymorphisms and mutations affecting drug response
- Prodrugs [br08324.html]

## Comment
- Dopamine system stabilizer (Dopamine-serotonin system stabilizer) (DSS)
- Phenylpiperazine derivative
- Same as: C12564
- Therapeutic category: 1179
- ATC code: N05AX12
- Chemical structure group: DG00906
- Product (DG00906): D01164<JP/US> D10364<US> D10516<JP/US>

## Cross-references
- CAS: 129722-12-9
- PubChem: 7848227
- ChEBI: 31236
- PDB-CCD: 9SC[PDBj]
- LigandBox: D01164
